Relations of Homo sapiens 9-O-Ac-alpha-Neu5Ac-(2->8)-alpha-Neu5Ac-(2->3)-beta-D-Gal-(1->4)-beta-D-Glc-(1<->1')-Cer in Recon X, through Pathway Commons
The pairs below are inferred automatically from reactions and complexes. Any citations are for those, not for the pair itself.

9-O-Ac-alpha-Neu5Ac-(2->8)-alpha-Neu5Ac-(2->3)-beta-D-Gal-(1->4)-beta-D-Glc-(1<->1')-Cer is produced from acetyl-CoA(4-); alpha-Neu5NAc-(2->8)-alpha-Neu5NAc-(2->3)-beta-D-Gal-(1->4)-beta-D-Glc-(1<->1')-Cer.